A KEGG ortholog group

## Pathways
- Cell adhesion molecules (map04514)
- T cell receptor signaling pathway (map04660)
- PD-L1 expression and PD-1 checkpoint pathway in cancer (map05235)

## Diseases
- Syndromic multisystem autoimmune disease (H01232)
- Multiple sclerosis (H01490)
- Rasmussen encephalitis (H01812)
- Infantile-onset multisystem autoimmune disease (H02540)

## Functional classification
- KEGG Orthology (KO) > Brite Hierarchies > Protein families: signaling and cellular processes > CD molecules
- CD molecules > Proteins

The ortholog described above: programmed cell death protein 1
KEGG ortholog K06744
Symbol: PDCD1, PD1, CD279

## Genes in model organisms
- Homo sapiens (human): PDCD1
- Mus musculus (house mouse): Pdcd1
- Rattus norvegicus (rat): Pdcd1

## References
- Shinohara T et al. Structure and chromosomal localization of the human PD-1 gene (PDCD1). Genomics 23:704-6 (1994) PMID:7851902
- Keir ME et al. PD-1 and its ligands in tolerance and immunity. Annu Rev Immunol 26:677-704 (2008) doi:10.1146/annurev.immunol.26.021607.090331
